Organism: Homo sapiens
Source: TopDB, topology

Members (2014):
1. AADAC, ABCA1, ABCA3, ABCA4, ABCA6, ABCA7, ABCA8, ABCA9, ABCB1, ABCB10, ABCB11, ABCB4, ABCB6, ABCB7, ABCB8, ABCC1, ABCC11, ABCC2, ABCC3, ABCC4, ABCC5, ABCC6, ABCC8, ABCD1, ABCD3, ABCD4, ABCG1, ABCG2, ABCG5, ABCG8, ABHD12, ABO, ACACB, ACE, ACE2, ACER2, ACER3, ACKR1, ACKR3, ACP2, ACP3, ACVR1, ACVR1B, ACVR2A, ACVR2B, ACVRL1, ADAM15, ADAM17, ADAM22, ADAM33
2. ADAM8, ADAM9, ADAMTS13, ADAMTS4, ADCY10, ADCY5, ADCYAP1R1, ADGRB2, ADGRB3, ADGRD1, ADGRE2, ADGRE5, ADGRF1, ADGRF5, ADGRG1, ADGRG3, ADGRG4, ADGRG5, ADGRG6, ADGRL2, ADGRL3, ADGRL4, ADIPOR1, ADIPOR2, ADORA1, ADORA2A, ADORA2B, ADORA3, ADRA1A, ADRA2A, ADRA2B, ADRA2C, ADRB1, ADRB2, ADRB3, AFG3L2, AGER, AGPAT3, AGT, AGTR1, AGTR2, AIFM1, ALCAM, ALDH3A2, ALK, ALOX5AP, AMFR, AMIGO2, ANKRD22, ANKRD27
3. ANO10, ANO6, ANO7, ANPEP, ANTXR1, ANTXR2, AOC3, APH1A, APH1B, APLNR, APLP1, APLP2, APMAP, APOL1, APOL2, APP, AQP1, AQP10, AQP2, AQP4, AQP5, AQP7, AREG, ARSD, ARSL, ASAH2, ASGR1, ASGR2, ASIC1, ASIC2, ASPH, ASTN2, ATAD1, ATF6, ATG9A, ATG9B, ATL1, ATP10B, ATP11C, ATP13A1, ATP13A2, ATP1A1, ATP1A3, ATP1A4, ATP1B1, ATP1B2, ATP1B3, ATP2A2, ATP2B1, ATP2B2
4. ATP2B4, ATP2C1, ATP5MC1, ATP5MF, ATP5MJ, ATP5MK, ATP5PB, ATP6AP1, ATP6AP2, ATP6V0A1, ATP6V0B, ATP6V0C, ATP6V0E1, ATP7A, ATP7B, ATP8A1, ATP8B1, ATRAID, ATRN, AVPR2, AXL, B3GAT1, B3GAT2, B3GNT2, B4GALT1, B4GALT4, B4GALT7, BACE1, BACE2, BAK1, BCAM, BCAP29, BCAP31, BCL2, BCL2L1, BCL2L10, BCR, BDKRB1, BDKRB2, BEST1, BEST2, BET1, BMPR1A, BMPR1B, BMPR2, BNIP3, BOC, BPNT2, BRS3, BSCL2
5. BSG, BTC, BTLA, BTN1A1, BTN2A1, BTN3A1, BTN3A2, BTN3A3, C11orf24, C3AR1, C5AR1, CA12, CA14, CA4, CA9, CABP7, CACFD1, CACHD1, CACNA1A, CACNA1B, CACNA1C, CACNA1D, CACNA1E, CACNA1G, CACNA1H, CACNA1I, CACNA1S, CACNA2D1, CACNA2D2, CACNG2, CADM1, CADM3, CALCR, CALCRL, CALHM1, CALHM2, CALHM4, CALHM5, CALHM6, CALN1, CAMLG, CAMP, CANT1, CANX, CASR, CCKAR, CCKBR, CCR1, CCR2, CCR3
6. CCR5, CCR6, CCR7, CCR8, CCR9, CD101, CD151, CD163, CD163L1, CD164, CD180, CD19, CD1A, CD1B, CD1C, CD1D, CD1E, CD2, CD207, CD209, CD22, CD226, CD24, CD244, CD247, CD27, CD274, CD276, CD28, CD300A, CD300LB, CD300LF, CD302, CD320, CD33, CD36, CD37, CD38, CD3D, CD3E, CD3G, CD40, CD40LG, CD44, CD46, CD48, CD5, CD53, CD55, CD58
7. CD59, CD6, CD63, CD68, CD69, CD7, CD70, CD74, CD79A, CD79B, CD80, CD81, CD82, CD83, CD84, CD86, CD8A, CD9, CD93, CD96, CD99, CD99L2, CDCP1, CDH1, CDH2, CDH23, CDH3, CDH5, CDH6, CDHR2, CDHR3, CDHR5, CDON, CDS2, CDY2A, CEACAM1, CEACAM3, CEACAM5, CEACAM6, CELSR1, CEPT1, CERS2, CERS4, CERS5, CERS6, CFTR, CHL1, CHRM1, CHRM2, CHRM3
8. CHRM4, CHRM5, CHRNA1, CHRNA2, CHRNA3, CHRNA4, CHRNA7, CHRNA9, CHRNB2, CHRNB3, CHRNB4, CHST11, CHST2, CHST7, CISD1, CKAP4, CLCA2, CLCA4, CLCN1, CLCN2, CLCN5, CLCN6, CLCN7, CLCNKA, CLDN18, CLDN4, CLDN9, CLDND1, CLEC10A, CLEC12A, CLEC1B, CLEC2A, CLEC2D, CLEC4A, CLEC4C, CLEC4D, CLEC4E, CLEC4M, CLEC5A, CLEC9A, CLN3, CLN5, CLPTM1, CLPTM1L, CLSTN1, CLSTN3, CMKLR1, CMKLR2, CNGA1, CNGA3
9. CNGB1, CNGB3, CNIH2, CNIH3, CNNM2, CNNM3, CNNM4, CNR1, CNR2, CNTFR, CNTN1, CNTN3, CNTNAP4, COA1, COA3, COL14A1, COL17A1, COLEC12, COMT, COMTD1, COX4I1, COX6A1, COX6C, COX7A2, COX7B, COX8A, CPD, CPM, CPT1A, CPT1C, CR1, CR2, CRB1, CRB2, CRB3, CREB3L3, CRHR1, CRHR2, CRLF2, CRTAM, CSF1, CSF1R, CSF2RA, CSF2RB, CSF3R, CSMD1, CSPG4, CSPG5, CTLA4, CTNS
10. CUTA, CX3CR1, CXADR, CXCR1, CXCR2, CXCR3, CXCR4, CYB5A, CYB5B, CYB5R3, CYBA, CYBB, CYBC1, CYBRD1, CYC1, CYP19A1, CYP1A1, CYP1A2, CYP1B1, CYP2A13, CYP2A6, CYP2C8, CYP2D6, CYP2E1, CYP2R1, CYP3A4, CYP3A5, CYP3A7, CYP46A1, CYP51A1, CYP7A1, CYSLTR1, CYSLTR2, DAD1, DAG1, DBH, DCBLD1, DCBLD2, DCC, DCSTAMP, DCT, DDOST, DDR1, DDR2, DERL1, DERL2, DERL3, DGAT1, DHCR24, DIPK1A
11. DIPK1B, DISP1, DLK1, DLL1, DLL4, DMPK, DNAJB12, DNAJC1, DNAJC15, DNER, DOLK, DPAGT1, DPEP1, DPEP2, DPM3, DPP10, DPP4, DPP6, DPY19L4, DRD1, DRD2, DRD3, DRD4, DRD5, DSC1, DSC2, DSCAML1, DSE, DSG1, DSG2, DSG3, DUOX1, DUOXA1, DYSF, EBP, ECE1, ECM1, EDA, EDNRA, EDNRB, EFNA1, EFNA5, EFNB1, EFNB2, EFNB3, EGF, EGFR, EIF2AK3, ELAPOR1, ELOVL4
12. ELOVL7, EMB, EMC1, EMC3, EMC6, EMD, EMP3, ENG, ENPEP, ENPP1, ENPP2, ENPP3, ENPP4, ENTPD1, ENTPD2, ENTPD4, ENTPD5, ENTPD6, ENTPD8, EPB41L3, EPCAM, EPDR1, EPGN, EPHA1, EPHA2, EPHA3, EPHA4, EPHA5, EPHA7, EPHA8, EPHB1, EPHB2, EPHB3, EPHB4, EPHB6, EPOR, ERAP2, ERBB2, ERBB3, ERBB4, EREG, ERGIC1, ERGIC2, ERGIC3, ERLIN1, ERLIN2, ERMAP, ERMP1, ERN1, ESAM
13. ESYT1, ESYT2, EXD2, EXTL3, F10, F11R, F2R, F2RL1, F2RL3, F3, FAM171A1, FAM171A2, FAM20C, FAM234A, FAM3D, FAP, FAS, FASLG, FAT1, FAT2, FAT3, FCAR, FCER1A, FCER1G, FCER2, FCGR1A, FCGR2A, FCGR2B, FCGR2C, FCGR3A, FCGR3B, FCGRT, FDFT1, FER1L6, FFAR1, FFAR2, FFAR3, FFAR4, FGFR1, FGFR2, FGFR3, FGFR4, FGL2, FIBCD1, FICD, FIS1, FKBP8, FKRP, FLRT2, FLRT3
14. FLT1, FLT3, FLT3LG, FLT4, FLVCR1, FLVCR2, FNDC5, FOLH1, FOLR1, FOLR2, FPR1, FPR2, FRAS1, FREM2, FSHR, FTH1P19, FURIN, FUT7, FUT8, FUT9, FXYD1, FXYD2, FXYD5, FXYD6, FZD1, FZD10, FZD2, FZD3, FZD4, FZD5, FZD6, FZD7, FZD8, G6PC1, G6PC2, G6PC3, GAA, GABBR1, GABBR2, GABRA1, GABRA4, GABRA5, GABRB2, GABRB3, GABRD, GABRG2, GABRP, GABRR1, GALNT10, GALNT12
15. GALNT2, GALNT4, GALNT7, GALR1, GALR2, GCGR, GDAP1, GET1, GFRA1, GFRA3, GFRAL, GGCX, GGT1, GGT2P, GGT3P, GGT5, GHITM, GHR, GHRHR, GHSR, GIMAP2, GIPR, GJA1, GJB1, GJC1, GJC3, GJD2, GJD4, GLCE, GLG1, GLIPR1, GLMP, GLP1R, GLP2R, GLRA1, GLRA2, GLRA3, GLRB, GLT8D1, GLTPD2, GNPTAB, GNRHR, GNS, GOLGA5, GOLM1, GP1BA, GP1BB, GP2, GP5, GP6
16. GP9, GPA33, GPAA1, GPBAR1, GPC1, GPC2, GPC3, GPER1, GPIHBP1, GPNMB, GPR101, GPR119, GPR12, GPR132, GPR139, GPR15, GPR156, GPR161, GPR17, GPR174, GPR179, GPR180, GPR183, GPR20, GPR21, GPR3, GPR35, GPR52, GPR55, GPR6, GPR61, GPR84, GPR88, GPRC5D, GPRC6A, GRAMD1C, GRIA1, GRIA2, GRIA3, GRID2, GRIK1, GRIK2, GRIK5, GRIN1, GRIN2A, GRIN2B, GRIN2C, GRIN2D, GRIN3A, GRM1
17. GRM2, GRM3, GRM4, GRM5, GRM7, GRM8, GRPR, GUCY2C, GXYLT1, GYPA, GYPB, GYPC, HAVCR1, HAVCR2, HBEGF, HCAR2, HCAR3, HCN1, HCN2, HCN3, HCN4, HCRTR1, HCRTR2, HEG1, HEPACAM, HEPHL1, HERPUD1, HEXB, HFE, HGSNAT, HHAT, HIGD1A, HIGD1B, HJV, HLA-A, HLA-B, HLA-C, HLA-DMA, HLA-DMB, HLA-DOA, HLA-DOB, HLA-DPA1, HLA-DPB1, HLA-DQA1, HLA-DQB1, HLA-DRA, HLA-DRB3, HLA-DRB4, HLA-DRB5, HLA-E
18. HLA-F, HLA-G, HLA-H, HMGCR, HMOX1, HMOX2, HPN, HRH1, HRH3, HRH4, HRK, HS3ST3A1, HSD11B1, HTR1A, HTR1B, HTR1D, HTR1E, HTR1F, HTR2A, HTR2B, HTR2C, HTR3A, HTR3B, HTR4, HTR5A, HTR6, HTR7, HTRA2, HYAL4, ICAM1, ICAM2, ICAM3, ICAM4, ICAM5, ICMT, ICOS, ICOSLG, IFI27L1, IFITM1, IFITM3, IFNAR1, IFNAR2, IFNGR1, IFNGR2, IFNLR1, IGDCC4, IGF1R, IGF2R, IGHA1, IGHA2
19. IGHD, IGHE, IGHG1, IGHG2, IGHG3, IGHG4, IGHM, IGSF3, IGSF8, IKBIP, IL10RA, IL10RB, IL11RA, IL12RB1, IL13, IL13RA1, IL13RA2, IL15RA, IL17RA, IL17RB, IL17RC, IL18R1, IL18RAP, IL1R1, IL1R2, IL1RAP, IL1RAPL1, IL1RL1, IL1RL2, IL20RA, IL20RB, IL21R, IL22RA1, IL23R, IL25, IL27RA, IL2RA, IL2RB, IL2RG, IL3RA, IL4R, IL5RA, IL6R, IL6ST, IL7R, IL9R, ILDR1, IMMT, INSIG1, INSIG2
20. INSR, INSRR, IRAG2, ITFG1, ITGA1, ITGA11, ITGA2, ITGA2B, ITGA3, ITGA4, ITGA5, ITGA6, ITGA7, ITGA9, ITGAL, ITGAM, ITGAV, ITGAX, ITGB1, ITGB2, ITGB3, ITGB4, ITGB5, ITGB6, ITGB7, ITGB8, ITM2B, ITM2C, ITPR1, ITPR3, IYD, IZUMO1, JAG1, JAG2, JAGN1, JAM2, JAM3, JOSD2, KASH5, KCNB1, KCNC1, KCNC4, KCND2, KCND3, KCNE1, KCNE2, KCNE3, KCNH1, KCNH2, KCNH5
21. KCNH6, KCNJ1, KCNJ11, KCNJ2, KCNJ3, KCNJ4, KCNJ8, KCNK1, KCNK10, KCNK18, KCNK2, KCNK3, KCNK4, KCNK9, KCNMA1, KCNMB2, KCNMB4, KCNN2, KCNN4, KCNQ1, KCNQ2, KCNQ3, KCNQ4, KCNQ5, KCNU1, KDR, KDSR, KEL, KIAA0319L, KIR2DL1, KIR2DL2, KIR2DL3, KIR2DS2, KIR2DS4, KIR2DS5, KIR3DL1, KIR3DL2, KIRREL1, KISS1R, KIT, KITLG, KL, KLB, KLRB1, KLRC1, KLRC2, KLRD1, KLRF2, KLRG1, KLRK1
22. KMO, KREMEN1, KRTCAP2, KTN1, L1CAM, LAG3, LAIR1, LAMP1, LAMP2, LAMP3, LAT, LAT2, LBR, LDLR, LDLRAD3, LEMD3, LEPR, LETMD1, LGR4, LGR5, LHCGR, LIFR, LILRA2, LILRA5, LILRB1, LILRB2, LILRB4, LILRB5, LINGO1, LMAN1, LMAN2, LMAN2L, LMBRD1, LMF1, LMF2, LMTK2, LNPEP, LPAR1, LPAR4, LRBA, LRFN2, LRFN5, LRIG1, LRIG3, LRP1, LRP4, LRP6, LRP8, LRRC26, LRRC32
23. LRRC4, LRRC4C, LRRC8A, LRRC8C, LRRC8D, LRRTM2, LSAMP, LTB, LTB4R, LTBR, LTC4S, LTK, LY6G6F, LY75, LY9, LYPD3, LYVE1, M6PR, MADCAM1, MAG, MAGT1, MAJIN, MAL2, MAN1B1, MAN2A1, MANEA, MAOA, MAOB, MARCO, MARVELD2, MAVS, MBOAT7, MBTPS2, MC1R, MC2R, MC3R, MC4R, MC5R, MCAM, MCEMP1, MCHR1, MCHR2, MCL1, MCOLN1, MCOLN2, MCOLN3, MCTP2, MCU, MCUR1, MEGF8
24. MEP1A, MEP1B, MERTK, MET, MFN2, MFSD10, MFSD2A, MFSD8, MGAM, MGAT2, MGAT5, MGST2, MIA3, MICA, MICB, MICU3, MIEF1, MLANA, MLC1, MLEC, MLNR, MMD2, MME, MMGT1, MMP14, MMP16, MOGS, MOSPD2, MPIG6B, MPL, MPZ, MPZL1, MPZL2, MR1, MRAP, MRAP2, MRC1, MRC2, MRGPRD, MRGPRX1, MRGPRX2, MRGPRX4, MRS2, MS4A1, MS4A2, MSR1, MST1R, MT-ATP6, MT-ATP8, MT-CO1
25. MT-CO2, MT-CO3, MT-CYB, MT-ND1, MT-ND2, MT-ND3, MT-ND4, MT-ND4L, MT-ND5, MT-ND6, MTARC1, MTNR1A, MTNR1B, MTX1, MUC1, MUC4, MUL1, MUSK, MXRA8, MYOF, MYORG, MYRF, NAALAD2, NAALADL1, NAALADL2, NALCN, NAXD, NCAM1, NCAM2, NCEH1, NCLN, NCR1, NCR3, NCR3LG1, NCSTN, NDST1, NDUFA1, NDUFA11, NDUFA13, NDUFA4, NDUFB11, NDUFB2, NDUFB6, NDUFB8, NDUFC1, NECTIN1, NECTIN2, NECTIN3, NECTIN4, NEGR1
26. NEO1, NEU1, NFASC, NGFR, NINJ1, NINJ2, NLGN1, NLGN2, NLGN4X, NMBR, NMUR1, NMUR2, NNT, NOTCH1, NOTCH2, NOTCH3, NOTCH4, NOX1, NOX4, NOX5, NPC1, NPC1L1, NPHS1, NPR3, NPTN, NPY1R, NPY2R, NPY4R2, NRCAM, NRG1, NRM, NRP1, NRP2, NRROS, NRXN1, NRXN3, NT5C3A, NT5E, NTRK1, NTRK2, NTRK3, NTSR1, NUP210, OGFOD3, OLR1, OPA1, OPN1LW, OPN1MW2, OPRD1, OPRK1
27. OPRL1, OPRM1, OR51E2, ORMDL3, OSBPL8, OSMR, OSTC, OSTM1, OTOA, OXTR, P2RX3, P2RX4, P2RX7, P2RY1, P2RY10, P2RY12, P2RY8, PACC1, PANX1, PANX2, PANX3, PARM1, PARP16, PCDH1, PCDH10, PCDH11X, PCDH12, PCDH15, PCDH17, PCDH18, PCDH19, PCDH8, PCDHA6, PCDHGB3, PDCD1, PDCD1LG2, PDE3B, PDE6C, PDGFRA, PDGFRB, PDPN, PDZK1IP1, PECAM1, PEMT, PEX11A, PEX11G, PEX14, PEX16, PGAM5, PGAP1
28. PGAP4, PGRMC1, PHB2, PIEZO1, PIGA, PIGK, PIGM, PIGR, PIGS, PIGT, PIGU, PIGV, PIK3IP1, PILRA, PILRB, PINK1, PKD1, PKD2, PKD2L1, PLA2R1, PLAAT2, PLAAT3, PLAAT4, PLAUR, PLBD2, PLD3, PLEKHB2, PLN, PLP1, PLSCR4, PLXDC2, PLXNA1, PLXNA2, PLXNA4, PLXNB1, PLXNB2, PLXNC1, PLXND1, PMEL, PODXL2, POM121, POMGNT1, POMT1, PON3, POR, PORCN, PPIB, PRIMA1, PRLHR, PRLR
29. PRND, PRNP, PROCR, PRPH2, PRSS8, PSEN1, PSEN2, PSENEN, PTAFR, PTCH1, PTDSS1, PTDSS2, PTGDR2, PTGER2, PTGER3, PTGER4, PTGES, PTGFR, PTGFRN, PTGIR, PTGIS, PTH1R, PTH2R, PTK7, PTPN1, PTPN5, PTPRA, PTPRB, PTPRC, PTPRD, PTPRE, PTPRF, PTPRG, PTPRH, PTPRJ, PTPRK, PTPRM, PTPRN, PTPRN2, PTPRO, PTPRQ, PTPRR, PTPRS, PTPRT, PTPRZ1, PTTG1IP, PVR, QPCTL, QRFPR, QSOX1
30. RAET1G, RAET1L, RAMP1, RAMP2, RAMP3, RECK, RELL1, RET, RETREG1, RETREG2, RHAG, RHBDD1, RHBDF1, RHBDF2, RHCE, RHCG, RHO, RHOT1, RHOT2, RIC3, RNASEK, RNF13, RNF130, RNF144A, RNF167, RNF185, ROBO1, ROBO2, ROBO3, ROBO4, ROM1, ROR1, ROR2, RPN1, RPN2, RTN3, RTN4, RXFP1, RXFP2, RXFP4, RYK, RYR1, RYR2, RYR3, S1PR1, S1PR2, S1PR3, S1PR4, S1PR5, SAMD8
31. SARAF, SCAP, SCARA5, SCARB1, SCARB2, SCD, SCN10A, SCN1A, SCN1B, SCN2A, SCN3A, SCN3B, SCN4A, SCN4B, SCN5A, SCN7A, SCN8A, SCN9A, SCNN1A, SCNN1B, SCNN1G, SCO1, SCO2, SCTR, SDC1, SDC2, SDC4, SDHC, SDHD, SDK2, SEC11C, SEC22B, SEC61A1, SEC62, SEL1L, SEL1L2, SELE, SELENOS, SELL, SELP, SELPLG, SEMA4A, SEMA4B, SEMA4C, SEMA4D, SEMA5A, SEMA6A, SEMA7A, SERINC1, SERINC3
32. SGCB, SGCE, SGMS1, SGMS2, SGPL1, SI, SIDT1, SIDT2, SIGLEC5, SIGLEC7, SIGLEC8, SIGMAR1, SIL1, SIRPA, SIRPG, SIT1, SLAMF1, SLAMF6, SLAMF7, SLC10A1, SLC10A2, SLC10A6, SLC11A1, SLC11A2, SLC12A2, SLC12A3, SLC12A4, SLC12A5, SLC12A6, SLC12A7, SLC13A1, SLC13A2, SLC13A3, SLC13A5, SLC14A1, SLC14A2, SLC15A1, SLC15A2, SLC15A3, SLC15A4, SLC16A1, SLC16A3, SLC16A7, SLC17A5, SLC18A1, SLC18A2, SLC18A3, SLC19A1, SLC19A2, SLC19A3
33. SLC1A1, SLC1A2, SLC1A3, SLC1A4, SLC1A5, SLC20A1, SLC20A2, SLC22A1, SLC22A11, SLC22A12, SLC22A2, SLC22A3, SLC22A6, SLC22A7, SLC23A1, SLC23A2, SLC24A2, SLC25A17, SLC25A31, SLC25A4, SLC25A5, SLC25A6, SLC26A2, SLC26A3, SLC26A5, SLC26A6, SLC26A7, SLC26A9, SLC28A3, SLC29A1, SLC29A2, SLC29A4, SLC2A1, SLC2A3, SLC2A4, SLC2A7, SLC2A9, SLC30A1, SLC30A7, SLC30A8, SLC30A9, SLC31A1, SLC35A2, SLC36A1, SLC38A4, SLC38A9, SLC39A10, SLC39A14, SLC39A5, SLC39A6
34. SLC3A1, SLC3A2, SLC40A1, SLC41A2, SLC43A3, SLC44A1, SLC44A2, SLC44A4, SLC46A1, SLC49A4, SLC4A1, SLC4A10, SLC4A11, SLC4A2, SLC4A3, SLC4A4, SLC4A5, SLC4A7, SLC4A8, SLC52A2, SLC5A1, SLC5A2, SLC5A5, SLC5A7, SLC5A8, SLC66A1, SLC6A1, SLC6A19, SLC6A2, SLC6A20, SLC6A3, SLC6A4, SLC6A6, SLC6A9, SLC7A1, SLC7A10, SLC7A11, SLC7A5, SLC7A8, SLC7A9, SLC8A1, SLC9A1, SLC9A3, SLC9A4, SLC9A6, SLC9A7, SLC9A9, SLC9B2, SLCO1B1, SLCO1B3
35. SLCO2A1, SLITRK1, SLN, SMDT1, SMIM1, SMO, SMOX, SMPD1, SMPD2, SMPD3, SNN, SNX1, SNX14, SOAT1, SOAT2, SORCS2, SORL1, SORT1, SPCS1, SPCS2, SPG7, SPINT1, SPINT2, SPN, SPNS1, SPNS2, SPPL2A, SPPL2B, SPPL2C, SPPL3, SPRING1, SPTLC1, SPTSSA, SRD5A2, SREBF1, SREBF2, SRPRB, SSR1, SSR2, SSR3, SSR4, SSTR2, SSTR4, SSTR5, ST14, ST3GAL1, ST3GAL2, ST3GAL6, ST6GAL1, ST6GALNAC2
36. ST8SIA3, STAB1, STAB2, STARD3, STARD3NL, STEAP1, STEAP2, STEAP3, STEAP4, STIM1, STIM2, STING1, STRIT1, STS, STT3A, STT3B, STX10, STX17, STX6, SUCNR1, SUCO, SUN1, SUN2, SUSD1, SUSD2, SV2A, SV2C, SYNE1, SYNE2, SYNE3, SYNE4, SYNGR1, SYNJ2BP, SYPL1, SYT1, SYT4, SYT5, SYT7, SYVN1, TAAR1, TACR1, TACR2, TACR3, TACSTD2, TAP1, TAP2, TAPBP, TAPBPL, TAS2R14, TAS2R19
37. TAS2R20, TAS2R30, TAS2R46, TBC1D20, TBXA2R, TDRKH, TECR, TEK, TENM1, TENM2, TEX264, TFR2, TFRC, TGFA, TGFBR1, TGFBR2, TGFBR3, TGOLN2, THBD, THY1, TIE1, TIGIT, TIMD4, TIMM22, TIMM29, TLR1, TLR10, TLR2, TLR3, TLR4, TLR6, TLR7, TLR8, TLR9, TM4SF1, TM4SF4, TM9SF2, TM9SF3, TMBIM4, TMBIM6, TMCO3, TMED10, TMED2, TMED4, TMED9, TMEFF2, TMEM106B, TMEM117, TMEM120A, TMEM120B
38. TMEM131, TMEM141, TMEM147, TMEM14A, TMEM14C, TMEM165, TMEM175, TMEM245, TMEM259, TMEM26, TMEM30A, TMEM30B, TMEM35A, TMEM38A, TMEM45A, TMEM59, TMEM62, TMEM67, TMEM87A, TMPO, TMPRSS11E, TMPRSS13, TMPRSS15, TMPRSS2, TMTC3, TMX3, TNF, TNFRSF10A, TNFRSF10B, TNFRSF10C, TNFRSF11A, TNFRSF12A, TNFRSF13B, TNFRSF13C, TNFRSF14, TNFRSF17, TNFRSF18, TNFRSF1A, TNFRSF1B, TNFRSF21, TNFRSF4, TNFRSF8, TNFRSF9, TNFSF10, TNFSF11, TNFSF12, TNFSF13, TNFSF13B, TNFSF14, TNFSF15
39. TNFSF18, TNFSF4, TNFSF9, TOMM22, TOMM7, TOR1AIP1, TOR1B, TPBG, TPCN2, TRAC, TRAF3IP3, TRB, TRBC1, TRBC2, TRDC, TREM1, TREM2, TREML1, TREML2, TRGC1, TRGC2, TRGV5, TRHR, TRPA1, TRPC1, TRPC3, TRPC5, TRPC6, TRPM2, TRPM4, TRPM8, TRPV1, TRPV2, TRPV3, TRPV4, TRPV5, TRPV6, TSC1, TSHR, TSLP, TSPAN1, TSPAN14, TSPAN15, TSPAN3, TSPAN4, TSPAN8, TTYH1, TTYH2, TTYH3, TUSC3
40. TXNDC11, TXNDC15, TYR, TYRO3, TYROBP, TYRP1, UBE2J2, UCP1, UGT1A1, UGT1A3, UGT1A4, UGT1A8, UGT1A9, UGT2B10, UGT2B15, UGT2B4, UGT2B7, UGT8, UNC5A, UNC5B, UNC5C, UNC79, UNC93B1, UQCR10, UQCR11, UQCRQ, USP19, USP30, UXS1, VAMP2, VAMP7, VAMP8, VANGL1, VANGL2, VAPA, VAPB, VASN, VCAM1, VIPR1, VIPR2, VKORC1, VLDLR, VNN1, VNN2, VRK2, VSIG4, VSIR, VTCN1, VTI1B, WBP1
41. WLS, WNT2B, XCR1, XKR8, XYLT1, YIPF3, ZACN, ZDHHC17, ZDHHC20, ZDHHC9, ZMPSTE24, ZNRF3, ZNRF4, ZP3

Category: Inside